RASGEF1A: pathway-derived functional interactions
Reactome functional interaction network. Organism: Homo sapiens.

RASGEF1A acts on [catalysis] HRAS, KRAS, NRAS.